HS6ST2: pathway-derived functional interactions
Reactome functional interaction network. Organism: Homo sapiens.

- HS6ST2 acts on [catalysis] AGRN, GPC1, GPC2, GPC3, GPC4, GPC5, GPC6, HSPG2, SDC1, SDC2, SDC3, SDC4.